Organism: Homo sapiens
Source: CollecTRI2
Regulator class: DNA-binding transcription factor
Content: signed links from curated resources and from text mining of abstracts (ExTRI2); counts in brackets are statements of an increase or a decrease

Targets with no sign in the literature, given a positive sign by the database's default rules (1):
- AGT (angiotensinogen): ExTRI2; PMID 11967809

Regulator: ZNF699 (zinc finger protein 699)
